A drug

## Properties
* Formula: C16H20N2. C4H4O4
* Exact mass: 356.1736
* Mol weight: 356.41

## Efficacy
* Antiallergic, H1 receptor antagonist

## Targets
* HRH1

## Pathways of the targets
* Calcium signaling pathway (hsa04020)
* Neuroactive ligand-receptor interaction (hsa04080)

## Interactions
* Drug interaction

## Class
* Anti-allergic agent
* DG01557  Histamine receptor antagonist
* DG01482  Histamine receptor H1 antagonist

The drug described above: Pheniramine maleate (JAN/USP)
KEGG drug D01174

## Classification
* Anatomical Therapeutic Chemical (ATC) classification > D DERMATOLOGICALS > D04 ANTIPRURITICS, INCL. ANTIHISTAMINES, ANESTHETICS, ETC. > D04A ANTIPRURITICS, INCL. ANTIHISTAMINES, ANESTHETICS, ETC. > D04AA Antihistamines for topical use > D04AA16 Pheniramine
* Anatomical Therapeutic Chemical (ATC) classification > R RESPIRATORY SYSTEM > R06 ANTIHISTAMINES FOR SYSTEMIC USE > R06A ANTIHISTAMINES FOR SYSTEMIC USE > R06AB Substituted alkylamines > R06AB05 Pheniramine
* Classification of Japanese OTC drugs > Agents for nervous and sensory systems > 06 Antivertigo drugs (incl. motion/morning sickness remedies)
* Risk category of Japanese OTC drugs > Second-class OTC drugs > Inorganic and organic chemicals > Pheniramine
* Drug groups > Anti-allergic agent > DG01557  Histamine receptor antagonist > DG01482  Histamine receptor H1 antagonist > DG01100  Pheniramine
* Target-based classification of drugs > G Protein-coupled receptors > Rhodopsin family > Histamine > HRH1

## Comment
* Pheniramine derivative
* Componen of Naphcon-A (TN)
* Same as: C12574
* ATC code: D04AA16 R06AB05
* Chemical structure group: DG01100

## Cross-references
* CAS: 132-20-7
* PubChem: 7848237
* LigandBox: D01174
* NIKKAJI: J422.609G
